Automatic matches of the figure's words to Homo sapiens gene names (unchecked): EP300, BRD4, ALDOA, ATR, BRCA1, SLC7A11, LDHA, BAX, BCL2, MYC, HK2

Caption: A The protein-protein interaction network uncovers important functional groups, such as apoptosis, chromatin regulation, DNA repair, drug transport, glycolysis, hypoxia response, immune evasion, proliferation, and tumor suppression. Several cancer-related modules are linked by central hubs LDHA and PKM2. B The extended LDHA-based network reveals the proposed links with immune suppression, drug metabolism, proliferation, and apoptosis resistance regulatory genes. LDHA (yellow node) is connected to various functionally differentiated interactors, which underscores its pleiotropic oncogenic effects. C A LDHA-based systems-level regulatory map points to the interconnection of it with apoptotic, metabolic, immune, proliferative, and drug resistance pathways. LDHA is a key controller linking tumor-promoting and immune-evasive signaling pathways. These networks, taken together, reinforce the role of LDHA at the center of lactylation-based resistance mechanisms and make LDHA an attractive therapeutic target in ovarian cancer. AI-assisted diagnostic tools have demonstrated enhanced sensitivity and specificity for ovarian cancer classification using imaging and molecular inputs26. Deep learning approaches, particularly recurrent and convolutional architectures, are emerging as powerful tools for predicting patient-specific drug responses27
Paper: An AI-driven multi-omics framework identifies lactylation-mediated therapeutic targets to overcome drug resistance in ovarian cancer. Lijia Zhang, et al. NPJ Precis Oncol. 2026;10(NA). PMC12804988, F8
Pathway figure: Demonstrates that functional networks of lactylation-regulated genes are present in drug-resistant ovarian cancer
